NMBR: pathway-derived functional interactions
Reactome functional interaction network. Organism: Homo sapiens.

NMBR is acted on by [catalysis, shared input] CYSLTR1, CYSLTR2.
NMBR is functionally linked, without direction, to [same complex, shared input] GNA11, GNA14, GNA15, GNAQ, GNB1, GNG2, GRP, NMB.